MNXR171216: reaction in the MetaNetX namespace

Reaction: 2 Fe(II)-[cytochrome b5] (MNXM1090125) + squalene (MNXM1363956) + O2 (MNXM735438) = 2 Fe(III)-[cytochrome b5] (MNXM1090126) + (S)-2,3-epoxysqualene (MNXM727928) + H2O (WATER)
Not balanced or not checked.

The same reaction in each source database:
- Rhea 58916: squalene + 2 Fe(II)-[cytochrome b5] + O2 + 2 H(+) = (S)-2,3-epoxysqualene + 2 Fe(III)-[cytochrome b5] + H2O
